MNXR106988: D-xylose:NAD+ 1-oxidoreductase

Reaction: NADH + D-xylono-1,5-lactone + H(+) = D-xylose + NAD(+)
Mass and charge balanced.
Compounds:
- NADH (MNXM10; chebi:57945), C21H27N7O14P2, charge -2, SMILES NC(=O)C1=CN([C@@H]2O[C@H](COP(=O)([O-])OP(=O)([O-])OC[C@H]3O[C@@H](N4C=NC5=C4N=CN=C5N)[C@H](O)[C@@H]3O)[C@@H](O)[C@H]2O)C=CC1
- D-xylono-1,5-lactone (MNXM1737; chebi:15867), C5H8O5, charge 0, SMILES O=C1OC[C@@H](O)[C@H](O)[C@H]1O
- H(+) (MNXM1; mnx:PROTON), H, charge 1, SMILES [H+]
- D-xylose (MNXM169454; chebi:53455), C5H10O5, charge 0, SMILES OC1OC[C@@H](O)[C@H](O)[C@H]1O
- NAD(+) (MNXM8; chebi:57540), C21H26N7O14P2, charge -1, SMILES NC(=O)C1=CC=C[N+]([C@@H]2O[C@H](COP(=O)([O-])OP(=O)([O-])OC[C@H]3O[C@@H](N4C=NC5=C4N=CN=C5N)[C@H](O)[C@@H]3O)[C@@H](O)[C@H]2O)=C1
EC numbers: 1.1.1.121 (aldose 1-dehydrogenase (NAD(+))); 1.1.1.175 (D-xylose 1-dehydrogenase); 1.1.1.359 (aldose 1-dehydrogenase [NAD(P)(+)])

The same reaction in each source database:
- KEGG R01429 (D-xylose:NAD+ 1-oxidoreductase): D-Xylose + NAD+ <=> D-Xylonolactone + NADH + H+
- MetaCyc D-XYLOSE-1-DEHYDROGENASE-RXN: D-xylopyranose + NAD+ => D-xylono-1,5-lactone + NADH + H+
- Rhea 13861: D-xylose + NAD(+) = D-xylono-1,5-lactone + NADH + H(+)
- ModelSEED rxn01041 (D-xylose:NAD+ 1-oxidoreductase; R01429): NAD + Xylose = NADH + H+ + D-Xylonolactone
